MNXR193164: reaction in the MetaNetX namespace

Reaction: a reduced two electron carrier (MNXM36) + 17beta-hydroxyandrosta-1,4-dien-3-one (MNXM730875) = Delta(1)-dihydrotestosterone (MNXM48972) + Acceptor (MNXM8975)
Not balanced or not checked.
EC numbers: 1.3.99

The same reaction in each source database:
- MetaCyc RXN-21485: 1-dehydrotestosterone + a reduced two electron carrier => Delta1-dihydrotestosterone + an oxidized electron carrier
